GlxR regulon
Corynebacterium glutamicum R, CollecTF

Regulator gene: Q79VI7

Activated targets (1):
- cgR_1269: site AGTGAATTACGACACA at NC_009342.1:1396806-1396821, Beta-gal reporter assay, EMSA, Site directed mutagenesis, PMID 20864477
